Salvage Pathway in Homo sapiens
Subsystem of iAB_RBC_283, a genome-scale metabolic model of Homo sapiens. It holds 3 reactions and 2 genes.

1. Adenine phosphoribosyltransferase, EC 2.4.2.8, 2.4.2.7
   Adenine + 5-Phospho-alpha-D-ribose 1-diphosphate → AMP + Diphosphate  (cytosol)
   Genes: APRT [AprT_AT1]

2. Guanine phosphoribosyltransferase, EC 2.4.2.8, 2.4.2.7, 2.4.2.22
   Guanine + 5-Phospho-alpha-D-ribose 1-diphosphate → GMP + Diphosphate  (cytosol)
   Genes: HPRT1 [HprT1_AT1]

3. Hypoxanthine phosphoribosyltransferase (Hypoxanthine), EC 2.4.2.8
   Hypoxanthine + 5-Phospho-alpha-D-ribose 1-diphosphate → IMP + Diphosphate  (cytosol)
   Genes: HPRT1 [HprT1_AT1]

Genes: APRT, HPRT1